Pathway: L-methionine biosynthesis via salvage pathway
Organism: Yersinia pseudotuberculosis serotype IB (strain PB1/+)

Class: Amino-acid biosynthesis

Sub-pathway: S-methyl-5-thio-alpha-D-ribose 1-phosphate from S-methyl-5'-thioadenosine (hydrolase route)
Step 1 of 2: 5'-methylthioadenosine/S-adenosylhomocysteine nucleosidase, gene mtnN (YPTS_0780), UniProt B2K553, EC 3.2.2.9
  S-adenosyl-L-homocysteine + H2O = S-(5-deoxy-D-ribos-5-yl)-L-homocysteine + adenine [RHEA:17805]
  S-methyl-5'-thioadenosine + H2O = 5-(methylsulfanyl)-D-ribose + adenine [RHEA:13617]
  5'-deoxyadenosine + H2O => 5-deoxy-D-ribose + adenine [RHEA:29859]
  Function: Catalyzes the irreversible cleavage of the glycosidic bond in both 5'-methylthioadenosine (MTA) and S-adenosylhomocysteine (SAH/AdoHcy) to adenine and the corresponding thioribose, 5'-methylthioribose and S-ribosylhomocysteine, respectively. Also cleaves 5'-deoxyadenosine, a toxic by-product of radical S-adenosylmethionine (SAM) enzymes, into 5-deoxyribose and adenine. Thus, is required for in vivo function of the radical SAM enzymes biotin synthase and lipoic acid synthase, that are inhibited by 5'-deoxyadenosine accumulation.
  Evidence for the pathway: by sequence model
Step 2 of 2: Methylthioribose kinase, gene mtnK (YPTS_0919), UniProt B2K634, EC 2.7.1.100
  5-(methylsulfanyl)-D-ribose + ATP = 5-(methylsulfanyl)-alpha-D-ribose 1-phosphate + ADP + H(+) [RHEA:22312]
  Function: Catalyzes the phosphorylation of methylthioribose into methylthioribose-1-phosphate.
  Evidence for the pathway: by sequence model

Sub-pathway: L-methionine from S-methyl-5-thio-alpha-D-ribose 1-phosphate
Step 1 of 6: Methylthioribose-1-phosphate isomerase, gene mtnA (YPTS_0918), UniProt B2K633, EC 5.3.1.23
  5-(methylsulfanyl)-alpha-D-ribose 1-phosphate = 5-(methylsulfanyl)-D-ribulose 1-phosphate [RHEA:19989]
  Function: Catalyzes the interconversion of methylthioribose-1-phosphate (MTR-1-P) into methylthioribulose-1-phosphate (MTRu-1-P).
  Evidence for the pathway: by sequence model
Step 2 of 6: Methylthioribulose-1-phosphate dehydratase, gene mtnB (YPTS_0915), UniProt B2K630, EC 4.2.1.109
  5-(methylsulfanyl)-D-ribulose 1-phosphate = 5-methylsulfanyl-2,3-dioxopentyl phosphate + H2O [RHEA:15549]
  Cofactors: Zn(2+)
  Evidence for the pathway: by sequence model
Step 3 of 6: Enolase-phosphatase E1, gene mtnC (YPTS_0916), UniProt B2K631, EC 3.1.3.77
  5-methylsulfanyl-2,3-dioxopentyl phosphate + H2O = 1,2-dihydroxy-5-(methylsulfanyl)pent-1-en-3-one + phosphate [RHEA:21700]
  Cofactors: Mg(2+)
  Evidence for the pathway: by sequence model
Step 4 of 6: Enolase-phosphatase E1, gene mtnC (YPTS_0916), UniProt B2K631, EC 3.1.3.77
  5-methylsulfanyl-2,3-dioxopentyl phosphate + H2O = 1,2-dihydroxy-5-(methylsulfanyl)pent-1-en-3-one + phosphate [RHEA:21700]
  Cofactors: Mg(2+)
  Function: Bifunctional enzyme that catalyzes the enolization of 2,3-diketo-5-methylthiopentyl-1-phosphate (DK-MTP-1-P) into the intermediate 2-hydroxy-3-keto-5-methylthiopentenyl-1-phosphate (HK-MTPenyl-1-P), which is then dephosphorylated to form the acireductone 1,2-dihydroxy-3-keto-5-methylthiopentene (DHK-MTPene).
  Evidence for the pathway: by sequence model
Step 5 of 6: Acireductone dioxygenase, gene mtnD (YPTS_0917), UniProt B2K632, EC 1.13.11.54, 1.13.11.53
  1,2-dihydroxy-5-(methylsulfanyl)pent-1-en-3-one + O2 = 3-(methylsulfanyl)propanoate + CO + formate + 2 H(+) [RHEA:14161]
  1,2-dihydroxy-5-(methylsulfanyl)pent-1-en-3-one + O2 = 4-methylsulfanyl-2-oxobutanoate + formate + 2 H(+) [RHEA:24504]
  Cofactors: Fe(2+), Ni(2+)
  Function: Catalyzes 2 different reactions between oxygen and the acireductone 1,2-dihydroxy-3-keto-5-methylthiopentene (DHK-MTPene) depending upon the metal bound in the active site. Fe-containing acireductone dioxygenase (Fe-ARD) produces formate and 2-keto-4-methylthiobutyrate (KMTB), the alpha-ketoacid precursor of methionine in the methionine recycle pathway. Ni-containing acireductone dioxygenase (Ni-ARD) produces methylthiopropionate, carbon monoxide and formate, and does not lie on the methionine recycle pathway.
  Evidence for the pathway: by sequence model
